Reaction: 3-methylcatechol + NAD(+) + H2O = NADH + H(+) + 2-hydroxytoluene + O2
Mass and charge balanced.

The same reaction in each source database:
- KEGG: o-Cresol + Oxygen + NADH + H+ <=> 2,3-Dihydroxytoluene + NAD+ + H2O
- MetaCyc: H+ + 2-methylphenol + NADH + dioxygen => 3-methylcatechol + NAD+ + H2O
- Rhea: 2-hydroxytoluene + NADH + O2 + H(+) = 3-methylcatechol + NAD(+) + H2O
- ModelSEED: NADH + O2 + H+ + o-Cresol = H2O + NAD + 3-Methylcatechol

Names: o-cresol,NADH:oxygen oxidoreductase (2,3-dihydroxylating); methylphenol monooxygenase; O-CRESOL-METHYLCATECHOL-RXN.c; toluene 2-monooxygenase
EC numbers: 1.14.13.-; 1.14.13.243 (toluene 2-monooxygenase)
Source identifiers: KEGG R03608, MetaCyc O-CRESOL-METHYLCATECHOL-RXN, Rhea 57948, ModelSEED rxn20470
MetaNetX MNXR148259
